Menaquinone biosynthesis in Xanthomonas oryzae pv. oryzae (strain MAFF 311018)

Class: Quinol/quinone metabolism

Sub-pathway: menaquinol from 1,4-dihydroxy-2-naphthoate
Step 2 of 2: Ubiquinone/menaquinone biosynthesis C-methyltransferase UbiE, gene ubiE (XOO3758), UniProt Q2NYW4, EC 2.1.1.163, 2.1.1.201
  a 2-demethylmenaquinol + S-adenosyl-L-methionine = a menaquinol + S-adenosyl-L-homocysteine + H(+) [RHEA:42640]
  a 2-methoxy-6-(all-trans-polyprenyl)benzene-1,4-diol + S-adenosyl-L-methionine = a 5-methoxy-2-methyl-3-(all-trans-polyprenyl)benzene-1,4-diol + S-adenosyl-L-homocysteine + H(+) [RHEA:28286]
  Evidence for the pathway: by sequence model
